4930503B20Rik (MGI:MGI:1922264)
GO-CAM causal activity model. Organism: Mus musculus.

Other statements:
- 4930503B20Rik (located in mitochondrion (part of brain)) [high throughput direct assay: PMID 14651853]
- 4930503B20Rik (located in mitochondrion (part of heart)) [high throughput direct assay: PMID 14651853]
- 4930503B20Rik (located in mitochondrion (part of liver)) [high throughput direct assay: PMID 14651853]
- 4930503B20Rik (located in mitochondrion (part of metanephros)) [high throughput direct assay: PMID 14651853]